MNXR118314: glycerol-3-phosphate 1-O-acyltransferase

Reaction: hexadecanedioyl-CoA + sn-glycerol 3-phosphate = 1-C16:0-alpha,omega-dicarboxyl-2-lysophosphatidate + CoA
Mass and charge balanced.
Compounds:
- hexadecanedioyl-CoA (MNXM1101299; chebi:77085), C37H59N7O19P3S, charge -5, SMILES CC(C)(COP(=O)([O-])OP(=O)([O-])OC[C@H]1O[C@@H](N2C=NC3=C2N=CN=C3N)[C@H](O)[C@@H]1OP(=O)([O-])[O-])[C@@H](O)C(=O)NCCC(=O)NCCSC(=O)CCCCCCCCCCCCCCC(=O)[O-]
- sn-glycerol 3-phosphate (MNXM66; chebi:57597), C3H7O6P, charge -2, SMILES O=P([O-])([O-])OC[C@H](O)CO
- 1-C16:0-alpha,omega-dicarboxyl-2-lysophosphatidate (MNXM114580; metacycM:CPD-14828), C19H34O9P, charge -3, SMILES O=C([O-])CCCCCCCCCCCCCCC(=O)OC[C@@H](O)COP(=O)([O-])[O-]
- CoA (MNXM727276; chebi:57287), C21H32N7O16P3S, charge -4, SMILES CC(C)(COP(=O)([O-])OP(=O)([O-])OC[C@H]1O[C@@H](N2C=NC3=C2N=CN=C3N)[C@H](O)[C@@H]1OP(=O)([O-])[O-])[C@@H](O)C(=O)NCCC(=O)NCCS
EC numbers: 2.3.1.15 (glycerol-3-phosphate 1-O-acyltransferase)

The same reaction in each source database:
- MetaCyc RXN-13805: hexadecanedioyl-CoA + sn-glycerol 3-phosphate => coenzyme A + 1-C16:0-alpha,omega-dicarboxyl-2-lysophosphatidate
- ModelSEED rxn43883: Glycerol-3-phosphate + 16-carboxy-hexadecanoyl-CoA = CoA + 1-C16:0-DCA-2-LPA
